Metabolic reprogramming of T regulatory cells in the hypoxic tumor microenvironment
Metabolic reprogramming of T regulatory cells in the hypoxic tumor microenvironment. Varun Sasidharan Nair, et al. Cancer Immunol Immunother. 2021;70(8):2103-2121. PMC8289790, F1

Metabolic effects within the TME (a). Tumor cells consume major fraction of glucose and accelerate glycolysis, leading to the accumulation of lactate. The secreted lactate could influence cell types within the TME by activating multiple processes for the survival and proliferation of tumor cells. Higher glycolysis rate within the TME leads to the accumulation of lactate and induces various cellular and molecular events, including the upregulation of hyaluronic acid within the TME and favors tumor migration (1); activation of non-immunosuppressive macrophages (M1) to immunosuppressive M2 (2); upregulation of HIF-1α on Tregs could inhibit OXPHOS and PPARα signaling and favors the migration of Tregs into the TME (3); inhibition of AKT signaling network and induce apoptosis of activated T cells (4); promotion of angiogenesis and metastasis (5); polarization of conventional T cells to pTregs through the upregulation of TGF-β, HIF-1α, IL-10 and inhibition of AKT/mTOR pathway (6). Generation of pTregs within the TME (b). In hypoxic TME, HIF-1 binds to the hypoxia inducible response element (HRE) of tumor cells and activates the secretion of TGF-β. The secreted TGF-β also favors HIF-1 expression by inhibiting HIF-1 degradation enzyme PDH2. Moreover, the secreted TGF-β binds to its receptor on pTregs and triggers downstream pathways, including the phosphorylation of SMAD3, binding of phospho-SMAD3 to SMAD4, recruitment of CBP/p300 and binding of these complex on FoxP3 promoter to induce the expression of FoxP3. In addition, PD-L1 is also the downstream target of HIF-1, which could bind to PD-1 on T cells. PD-1/PD-L1 interaction could activate the dephosphorylation of PI3K and block AKT/mTOR pathway. This signaling network helps to stabilize the expression of FOXP3. Moreover, tumor-derived exosomes could activate JAK/STAT3 pathway and favors the upregulation of IL-10. Altogether, hypoxic TME favors the polarization of conventional T cells to pTregs via multiple signaling cascades

Candidate Homo sapiens genes, from OCR of the figure and alias matching: MTOR, STAT3, SMAD4, SMAD2, SMAD3, HIF1A, PPARA, FOXP3, IL10
